Organism: Arabidopsis thaliana
Source: GreenCells
Tissue: shoot apex

Markers from single-cell data (lncRNA) (10):
- STRG.14766
- STRG.6085
- STRG.305
- ATHA_LNC000343
- ATHA_LNC000652
- STRG.10968
- ATHA_LNC000518
- ATHA_LNC000568
- AT1G04183 (ncRNA)
- STRG.15194

Cell type: Proliferating  cells, shoot apex
